Sarcosine (cpd00183) in ModelSEED biochemistry

formula C3H7NO2, charge 0, mass 89.0; SMILES C[NH2+]CC(=O)[O-]; InChIKey FSYKKLYZXJSNPZ-UHFFFAOYSA-N

Synonyms: (methylammonio)acetate; (methylazaniumyl)acetate; 2-(methylazaniumyl)acetate; N-methylglycine; N-Methylglycine

KEGG C00213; MetaCyc SARCOSINE; ChEBI 57433; BiGG sarcs

Formed in:
- S-Adenosyl-L-methionine + Glycine <=> S-Adenosyl-homocysteine + H+ + Sarcosine (rxn00270, EC 2.1.1.156, 2.1.1.162)
- H2O + 2 H+ + N-Carbamoylsarcosine => CO2 + NH3 + Sarcosine (rxn01140, EC 3.5.1.59)
- H2O + O2 + Dimethylglycine => H2O2 + Formaldehyde + Sarcosine (rxn01141, EC 1.5.3.10)
- H2O + Creatine => Urea + Sarcosine (rxn01142, EC 3.5.3.3)
- H2O + Dimethylglycine + A <=> Formaldehyde + Sarcosine + AH2 (rxn06017, EC 1.5.8.4)
- Methanamine + Acetylphosphate + trdox <=> Phosphate + Sarcosine + trdrd (rxn07208, EC 1.21.4.3)
- H2O + Methanamine + Acetylphosphate + trdox <=> Phosphate + H+ + Sarcosine + trdrd (rxn11677, EC 1.21.4.3)
- H2O + FAD + Dimethylglycine <=> Formaldehyde + Sarcosine + FADH2 (rxn12739, EC 1.5.99.2)
- H2O + Methanamine + Acetylphosphate + Ox-Thioredoxin <=> Phosphate + H+ + Sarcosine + Red-Thioredoxin (rxn17219, EC 1.21.4.3)
- H2O + Dimethylglycine + ETF-Oxidized <=> Formaldehyde + Sarcosine + ETF-Reduced (rxn19567, EC 1.5.8.4)
- H2O + Methanamine + Acetylphosphate => Phosphate + 3 H+ + Sarcosine (rxn24277, EC 1.4.4.-)
- H2O + Dimethylglycine + Electron-transferring flavoprotein <=> Formaldehyde + Sarcosine + Reduced electron-transferring flavoprotein (rxn39304)
- S-Adenosyl-L-methionine + Donor-H2 + alpha-D-ribose-1-[N-(phosphonomethyl)glycine] 5-phosphate <=> L-Methionine + Sarcosine + 5'-Deoxyadenosine + Acceptor + 5-phospho-alpha-D-ribosyl 1,2-cyclic phosphate (rxn40853, EC 4.7.1.1)
- H+ + Dimethylglycine + ETF-Oxidized + THF-GLU-N <=> Sarcosine + ETF-Reduced (rxn45098, EC 1.5.8.4)
- H2O + Methanamine + Acetylphosphate + trdox <=> Phosphate + H+ + Sarcosine + thioredoxin-dithiol (rxn48788)
- O2 + Tetrahydrofolate + Dimethylglycine <=> H2O2 + 5-10-Methylenetetrahydrofolate + Sarcosine (rxn52151)
- H+ + Dimethylglycine + oxidized [electron-transfer flavoprotein] + (6S)-5,6,7,8-tetrahydrofolyl-(gamma-L-Glu)(n) <=> Sarcosine + Reduced electron-transferring flavoprotein + (6R)-5,10-methylenetetrahydrofolyl-(gamma-L-Glu)(n) (rxn53372)
- H+ [inside] + Sarcosine [inside] <=> H+ [outside] + Sarcosine [outside] (rxn56968)
- H2O + Dimethylglycine + 2 Oxidized-ferredoxins <=> Formaldehyde + 2 H+ + Sarcosine + 2 Reduced-ferredoxins (rxn58748)
- O2 + Dimethylglycine + THF-GLU-N <=> H2O2 + Sarcosine (rxn58780)
Consumed in:
- H2O + O2 + Sarcosine => H2O2 + Glycine + Formaldehyde (rxn00433, EC 1.5.3.1)
- H2O + O2 + Sarcosine => H2O2 + Glyoxalate + Methanamine (rxn04093, EC 1.4.3.19)
- S-Adenosyl-L-methionine + Sarcosine <=> S-Adenosyl-homocysteine + H+ + Dimethylglycine (rxn05010, EC 2.1.1.-, 2.1.1.156)
- H2O + Sarcosine + A <=> Glycine + Formaldehyde + AH2 (rxn05870, EC 1.5.8.3, 1.5.99.1)
- 2 S-Adenosyl-L-methionine + Sarcosine <=> 2 S-Adenosyl-homocysteine + 2 H+ + BET (rxn23649, EC 2.1.1.157)
- H2O + Sarcosine + ETF-Oxidized <=> Glycine + Formaldehyde + ETF-Reduced (rxn27099, EC 1.5.8.3)
- H2O + Sarcosine + Electron-transferring flavoprotein <=> Glycine + Formaldehyde + Reduced electron-transferring flavoprotein (rxn39270)
- Phosphate + H+ + Sarcosine + Donor-H2 <=> H2O + Methanamine + Acetylphosphate + Acceptor (rxn41174, EC 1.4.4.-)
- 3 H+ + Sarcosine + 2 ETF-Oxidized + THF-GLU-N <=> Glycine + 2 ETF-Reduced (rxn48169, EC 1.5.8.-)
- H+ + Sarcosine + oxidized [electron-transfer flavoprotein] + (6S)-5,6,7,8-tetrahydrofolyl-(gamma-L-Glu)(n) <=> Glycine + Reduced electron-transferring flavoprotein + (6R)-5,10-methylenetetrahydrofolyl-(gamma-L-Glu)(n) (rxn49305)
- H2O + Sarcosine + 2 Oxidized-ferredoxins <=> Glycine + Formaldehyde + 2 H+ + 2 Reduced-ferredoxins (rxn57026)
- H+ + Sarcosine + ETF-Oxidized + THF-GLU-N <=> Glycine + ETF-Reduced (rxn59077)
- O2 + Sarcosine + THF-GLU-N <=> H2O2 + Glycine (rxn59979)